Organism: Canis lupus familiaris (Dog) (Canis familiaris)

Member: (3R)-3-hydroxyacyl-CoA dehydrogenase, gene HSD17B8, UniProt Q5TJF5, EC 1.1.1.n12, 1.1.1.62, 1.1.1.239
  a (3R)-3-hydroxyacyl-CoA + NAD(+) => a 3-oxoacyl-CoA + NADH + H(+) [RHEA:32711]
  17beta-estradiol + NAD(+) <=> estrone + NADH + H(+) [RHEA:24612]
  testosterone + NAD(+) => androst-4-ene-3,17-dione + NADH + H(+) [RHEA:14929]
  17beta-hydroxy-5alpha-androstan-3-one + NAD(+) => 5alpha-androstan-3,17-dione + NADH + H(+) [RHEA:41992]
  Location: Mitochondrion matrix
  Evidence for the pathway: by similarity

Pathway: mitochondrial fatty acid beta-oxidation (lipid metabolism) in Canis lupus familiaris (Dog) (Canis familiaris).
